Putative N-acetyltransferase (SCATT_p09100, UniProt F8JND4)

Organism: not recorded

Reactions catalysed
Acetyl-CoA + Thienamycin <=> Coenzyme A + N-Acetylthienamycin
Deacetylepithienamycin F + Acetyl-CoA <=> Coenzyme A + Epithienamycin F